acenaphthylene
Danio rerio, Comparative Toxicogenomics Database, MeSH C042553

Effects on cell and tissue processes:
- [acenaphthylene affects larval behavior] which affects chemosensory behavior (PMID 29094189)
- acenaphthylene affects larval behavior (PMID 29094189)
- [acenaphthylene affects larval behavior] which affects optomotor response (PMID 29094189)
